Regulated entity: TNKS1BP1
Type: protein
Organism: Homo sapiens
Identifier: Q9C0C2
Protein name: CCR4-NOT transcription complex subunit 12

Curated causal relations that act on it:
1. MAPK1 (Mitogen-activated protein kinase 1) acts, with unknown effect, on TNKS1BP1 by phosphorylation at Thr131 (KEEPPPLtPPARCAA), Thr1032 (GGLFSPStAHVPDGA).
  Evidence (PMID 22028470; Mus musculus, NIH-3T3 cell): We have optimized a chemical genetic system using analog-sensitive ERK2, a form of ERK2 engineered to use an analog of adenosine 5'-triphosphate (ATP), to tag and isolate ERK2 substrates in vitro. This approach identified 80 proteins phosphorylated by ERK2, 13 of which are known ERK2 substrates. With this improved methodology, we detected 98 sites directly phosphorylated by ERK2 on 80 proteins from NIH 3T3-L1 fibroblasts. Thirteen of these proteins are known substrates and the rest represent previously unknown kinase/substrate interactions. (table1)